SARDH
Organism: Homo sapiens
Identifier: Q9UL12
Protein name: Sarcosine dehydrogenase, mitochondrial

Regulation collected from pathway and interaction resources:
Small molecules without a cited paper, each acts on SARDH: 57469 [CancerDrugsDB]

Intercellular roles and location: intracellular